Pathway: acetyl-CoA biosynthesis
Organism: Shewanella sp. (strain MR-7)

Class: Metabolic intermediate biosynthesis

Sub-pathway: acetyl-CoA from acetate
Step 1 of 2: Acetate kinase, gene ackA (Shewmr7_1558), UniProt Q0HWE9, EC 2.7.2.1
  acetate + ATP = acetyl phosphate + ADP [RHEA:11352]
  Cofactors: Mg(2+), Mn(2+)
  Location: Cytoplasm
  Function: Catalyzes the formation of acetyl phosphate from acetate and ATP. Can also catalyze the reverse reaction.
  Evidence for the pathway: by sequence model
